Pathway figure: Rapid, high-titer biosynthesis of melanin using the marine bacterium Vibrio natriegens
Paper: Rapid, high-titer biosynthesis of melanin using the marine bacterium Vibrio natriegens . Aaron D. Smith, et al. Front Bioeng Biotechnol. 2023;11:1239756. PMC10534004, F1

Caption: Schematic portraying the enzymatic and spontaneous reactions for biosynthesis of eumelanin starting from L-tyrosine as a substrate and intermediates along the biosynthetic pathway. The conversion of DOPA to dopaquinone can be either enzymatic via a tyrosinase (i.e. Tyr1 or MelA) or can occur spontaneously in the presence of oxidants [O] such as molecular oxygen. All enzymatic steps along the pathway require molecular oxygen (O2) for the initial oxidation reactions. DOPA–3,4-dihydroxyphenylalanine; DHICA–5,6-dihydroxyindole-2-carboxylic acid.
